Il17a: innate immunity interactions
Curated in InnateDB. Organism: Mus musculus.

- Ep300 interacts with Il17a (physical association; Il17a dna). chromatin immunoprecipitation assay, T-helper 17 cell, spleen, PMID 24486067
- Etv5 interacts with Il17a (physical association; Etv5 dna, Il17a dna). chromatin immunoprecipitation assay, T-helper 17 cell, spleen, PMID 24486067
- Gfi1 interacts with Il17a (physical association; Il17a dna). chromatin immunoprecipitation assay, natural helper lymphocyte, PMID 24141388
- Il17a interacts with Batf (physical association; Il17a dna). chromatin immunoprecipitation array, T cell, spleen, PMID 22983707
- Il17a interacts with Ep300 (physical association). chromatin immunoprecipitation assay, T cell, PMID 21278738
- Il17a interacts with Il17f (physical association). anti bait coimmunoprecipitation, helper T cell, PMID 17452998
- Il17a interacts with Irf4 (physical association; Il17a dna). chromatin immunoprecipitation array, T cell, spleen, PMID 22983707
- Il17a interacts with Rbpj (physical association; Il17a dna). chromatin immunoprecipitation assay, T cell, PMID 19494260
- Il17a interacts with Stat3 (physical association). chromatin immunoprecipitation assay, T cell, PMID 21278738
- Il17a interacts with Stat3 (physical association; Il17a dna). chromatin immunoprecipitation assay, T cell, embryonic kidney cell line, PMID 21151104
- Il17a interacts with Stat5a (physical association). chromatin immunoprecipitation assay, T cell, PMID 21278738
- Rorc interacts with Il17a (physical association; Rorc dna, Il17a dna). electrophoretic mobility shift assay, mature neutrophil, neutrophil, PMID 24362892
- Stat1 interacts with Il17a (physical association; Il17a dna). chromatin immunoprecipitation assay, T cell, spleen, PMID 24408967